MNXR182602: Digalactosyldiacylglycerol synthase

Reaction: UDP + 1-18:2-2-16:0-digalactosyldiacylglycerol = UDP-alpha-D-galactose + 1-(9Z-octadecenoyl)-2-hexadecanoyl-3-beta-D-galactosyl-sn-glycerol
Not balanced or not checked.
EC numbers: 2.4.1.241 (digalactosyldiacylglycerol synthase)

The same reaction in each source database:
- ModelSEED rxn38912 (Digalactosyldiacylglycerol synthase; RXN-1225.c.chlamyexp.CPD-2187_CPD-8161): UDP-galactose + 1-(9Z-octadecenoyl)-2-hexadecanoyl-3-O-beta-D-galactosyl-sn-glycerol = UDP + 2 H+ + 1-18:2-2-16:0-digalactosyldiacylglycerol
